Aminobenzoate degradation

ModelSEED model template for Gram-positive bacteria, version 7. Each reaction is followed by the functional roles that bring it into a model.

NADH + O2 + 3 H+ + Anthranilate => NAD + CO2 + NH3 + Catechol (rxn00594; conditional)
NADPH + O2 + 3 H+ + Anthranilate => NADP + CO2 + NH3 + Catechol (rxn00595; conditional)
NADPH + O2 + 2 H+ + Anthranilate => NADP + NH3 + 2,3-Dihydroxybenzoate (rxn00722; conditional)
H+ + 2,3-Dihydroxybenzoate => CO2 + Catechol (rxn00592; conditional)
ATP + CoA + Anthranilate => PPi + AMP + Anthranilyl-CoA (rxn00723; conditional)
  requires: PQS biosynthesis protein PqsA, anthranilate-CoA ligase (EC 6.2.1.32)
2 NADH + O2 + 2 H+ + Anthranilyl-CoA => H2O + 2 NAD + 2-Amino-5-oxo-cyclohex-1-enecarboxy-CoA (rxn02808; conditional)
2 H2O + 2-Amino-5-oxo-cyclohex-1-enecarboxy-CoA => CoA + CO2 + NH3 + 1,4-Cyclohexanedione (rxn03835; gapfilling)
H2O + Benzoyl phosphate => Phosphate + 2 H+ + Benzoate (rxn01034; conditional)
NADPH + O2 + H+ + Benzoate => H2O + NADP + 4-Hydroxybenzoate (rxn00959; conditional)
H+ + 4-Hydroxybenzoate <=> CO2 + Phenol (rxn00921; conditional)
NADPH + O2 + H+ + Phenol => H2O + NADP + Catechol (rxn00586; conditional)
NADH + O2 + 2 H+ + ABEE => H2O + NAD + CO2 + p-Aminophenol (rxn01863; conditional)
NADPH + O2 + 2 H+ + ABEE => H2O + NADP + CO2 + p-Aminophenol (rxn01864; conditional)
H+ + 4-Hydroxybenzoylformate => CO2 + p-Hydroxybenzaldehyde (rxn01933; conditional)
O2 + Vanillyl alcohol => H2O2 + Vanillin (rxn02065; conditional)
H2O + NAD + Vanillin <=> NADH + 2 H+ + Vanillate (rxn03969; conditional)
  requires: Vanillin dehydrogenase (Hydroxybenzaldehyde dehydrogenase) (EC 1.2.1.28) AND Probable VANILLIN dehydrogenase oxidoreductase protein (EC 1.-.-.-)
NADH + O2 + H+ + Vanillate => H2O + NAD + Formaldehyde + Protocatechuate (rxn03586; conditional)
  requires: Vanillate O-demethylase oxygenase subunit (EC 1.14.13.82)
O2 + Protocatechuate => H+ + 4-Carboxy-2-hydroxymuconate semialdehyde (rxn01193; conditional)
2-Hydroxy-2-hydropyrone-4,6-dicarboxylate <=> 4-Carboxy-2-hydroxymuconate semialdehyde (rxn03097; conditional)
NAD + 2-Hydroxy-2-hydropyrone-4,6-dicarboxylate <=> NADH + H+ + 2-Pyrone-4,6-dicarboxylate (rxn02981; conditional)
H2O + 2-Pyrone-4,6-dicarboxylate <=> H+ + 4-Carboxy-2-hydroxyhexa-2,4-dienedioate (rxn02980; conditional)
H2O + 4-Nitrophenyl phosphate => Phosphate + PNP (rxn02166; conditional)
  requires: Alkaline phosphatase (EC 3.1.3.1) OR 4-nitrophenylphosphatase (EC 3.1.3.41)
NADH + O2 + PNP => H2O + NAD + 4-Nitrocatechol (rxn02165; conditional)
H+ + Gallate => CO2 + Pyrogallol (rxn02324; conditional)
Pyrogallol <=> Phloroglucinol (rxn02992; conditional)
(S)-Mandelate <=> (R)-Mandelate (rxn02688; conditional)
O2 + Tetrahydrobiopterin + (S)-Mandelate => H2O + Dihydrobiopterin + (S)-4-Hydroxymandelate (rxn02690; conditional)
O2 + H+ + (S)-4-Hydroxymandelate => CO2 + H2O2 + p-Hydroxybenzaldehyde (rxn01934; conditional)
O2 + 3-O-Methylgallate => H+ + Methanol + 2-Pyrone-4,6-dicarboxylate (rxn02983; conditional)
O2 + 4-Sulfocatechol => 2 H+ + 3-Sulfomuconate (rxn03590; gapfilling)
H+ + 3-Sulfomuconate <=> 4-Sulfolactone (rxn03695; conditional)
H2O + 4-Sulfolactone <=> H+ + Sulfite + Maleylacetate (rxn03720; gapfilling)
NADP + Dihydrophloroglucinol <=> NADPH + H+ + Phloroglucinol (rxn03619; conditional)
o-Aminophenol <=> N-Hydroxyarylamine (rxn03684; conditional)
NADH + 2 H+ + Hydroxybenzoquinone <=> NAD + Hydroxyquinol (rxn03699; conditional)
NADPH + H+ + Nitrobenzol <=> H2O + NADP + Nitrosobenzene (rxn03701; conditional)
NADPH + H+ + Nitrosobenzene <=> NADP + N-Hydroxyarylamine (rxn03700; conditional)
O2 + o-Aminophenol => 2-Aminomuconate semialdehyde (rxn03705; gapfilling)
H2O + DNTP <=> H+ + PNP + DETP (rxn03721; conditional)
NADPH + O2 + PNP => H2O + NADP + Nitrite + Chinone (rxn03571; conditional)
NADPH + H+ + Chinone <=> NADP + Quinol (rxn03558; conditional)
NADPH + O2 + H+ + Quinol => H2O + NADP + Hydroxyquinol (rxn04666; conditional)
H2O + Aminoparathion <=> H+ + p-Aminophenol + DETP (rxn03781; gapfilling)
H2O + DETP <=> H+ + H2S + Diethylphosphoric acid (rxn03782; gapfilling)
H2O + Paraoxon <=> H+ + PNP + Diethylphosphoric acid (rxn03837; conditional)
2 H2O + Cyanobenzene <=> NH3 + Benzoate (rxn03870; conditional)
ATP + CoA + Benzoate => PPi + AMP + H+ + Benzoyl-CoA (rxn01035; conditional)
H2O + Cyanobenzene <=> Benzamide (rxn03875; conditional)
H2O + Benzamide => NH3 + Benzoate (rxn03869; conditional)
  requires: Aliphatic amidase amiE (EC 3.5.1.4)
H2O + (R)-Mandelamide <=> NH3 + (R)-Mandelate (rxn04033; conditional)
3-Hydroxyaminophenol <=> Aminohydroquinone (rxn04795; conditional)
FMN + H+ + (S)-Mandelate <=> FMNH2 + Benzoylformate (rxn07479; conditional)
H+ + Benzoylformate => CO2 + Benzaldehyde (rxn01294; conditional)
2 NADPH + 2 H+ + o-Nitrobenzoate <=> H2O + 2 NADP + o-Hydroxylaminobenzoate (rxn07541; conditional)
o-Hydroxylaminobenzoate <=> 3-Hydroxyanthranilate (rxn07544; conditional)
ATP + CoA + H+ + Cyclopropanecarboxylate => ADP + Phosphate + Cyclopropanecarboxyl-CoA (rxn07619; conditional)
H2O + Dihydrophloroglucinol <=> H+ + 3-Hydroxy-5-oxohexanoate (rxn07622; conditional)
Acetyl-CoA + H+ + 3-Hydroxy-5-oxohexanoate <=> Acetate + 3-Hydroxy-5-oxohexanoyl-CoA (rxn07623; conditional)
CoA + 3-Hydroxy-5-oxohexanoyl-CoA <=> Acetyl-CoA + H+ + (S)-3-Hydroxybutyryl-CoA (rxn07624; conditional)
(S)-3-Hydroxybutyryl-CoA => H2O + Crotonyl-CoA (rxn02167; conditional)
  requires: Enoyl-CoA hydratase (EC 4.2.1.17) OR Enoyl-CoA hydratase (EC 4.2.1.17) => degradation of branched-chain amino acids and alpha-keto acids OR enoyl-CoA hydratase
Cyclopropanecarboxyl-CoA <=> H+ + Crotonyl-CoA (rxn07620; conditional)
NADPH + O2 + H+ + Thiobenzamide => H2O + NADP + Thiobenzamide S-oxide (rxn07627; conditional)
NADPH + O2 + H+ + Thiobenzamide S-oxide => H2O + NADP + Thiobenzamide S,S-dioxide (rxn07628; conditional)
ATP + CoA + 4-Hydroxybenzoate => PPi + AMP + 4-Hydroxybenzoyl-CoA (rxn00964; conditional)
2 NADPH + O2 + 2 H+ + Anthranilyl-CoA => H2O + 2 NADP + 2-Amino-5-oxo-cyclohex-1-enecarboxy-CoA (rxn02809; conditional)
NADP + 2-Hydroxy-2-hydropyrone-4,6-dicarboxylate <=> NADPH + H+ + 2-Pyrone-4,6-dicarboxylate (rxn02982; conditional)
H2O + CO2 + Phenylphosphate <=> Phosphate + 2 H+ + 4-Hydroxybenzoate (rxn03882; conditional)
Cbl + Vanillate <=> H+ + Protocatechuate + Methylcobalamin (rxn07483; conditional)
H2O + ATP + Phenol => Phosphate + AMP + 2 H+ + Phenylphosphate (rxn12009; conditional)